# TNF Family Members Receptors

Organism: Homo sapiens
Source: ImmPort immune gene lists

Genes (19):
TNFRSF10B TNFRSF10C TNFRSF10D TNFRSF11A TNFRSF12A TNFRSF13B TNFRSF13C TNFRSF14 TNFRSF17 TNFRSF18 TNFRSF19 TNFRSF1A TNFRSF1B TNFRSF21 TNFRSF25 TNFRSF4 TNFRSF6B TNFRSF8 TNFRSF9
